Coenzyme A biosynthesis in Legionella pneumophila (strain Corby)

Class: Cofactor biosynthesis

Sub-pathway: CoA from (R)-pantothenate
Step 1 of 5: Type III pantothenate kinase, gene coaX (LPC_2380), UniProt A5IG02, EC 2.7.1.33
  (R)-pantothenate + ATP = (R)-4'-phosphopantothenate + ADP + H(+) [RHEA:16373]
  Cofactors: NH4(+), K(+)
  Location: Cytoplasm
  Function: Catalyzes the phosphorylation of pantothenate (Pan), the first step in CoA biosynthesis.
  Evidence for the pathway: by sequence model
Step 4 of 5: Phosphopantetheine adenylyltransferase, gene coaD (LPC_2752), UniProt A5IH08, EC 2.7.7.3
  (R)-4'-phosphopantetheine + ATP + H(+) = 3'-dephospho-CoA + diphosphate [RHEA:19801]
  Cofactors: Mg(2+)
  Location: Cytoplasm
  Evidence for the pathway: by sequence model
